CCND2-CDK4 complex

Organism: Homo sapiens

Subunits
G1/S-specific cyclin-D2 (CCND2, UniProt P30279). Regulatory component of the cyclin D2-CDK4 (DC) complex that phosphorylates and inhibits members of the retinoblastoma (RB) protein family including RB1 and regulates the cell-cycle during G(1)/S transition. Phosphorylation of RB1 allows dissociation of the transcription factor E2F from the RB/E2F complex and the subsequent transcription of E2F target genes which are responsible for the progression through the G(1) phase. Hypophosphorylates RB1 in early G(1) phase. Cyclin D-CDK4 complexes are major integrators of various mitogenenic and antimitogenic signals. Also substrate for SMAD3, phosphorylating SMAD3 in a cell-cycle-dependent manner and repressing its transcriptional activity. Component of the ternary complex, cyclin D2/CDK4/CDKN1B, required for nuclear translocation and activity of the cyclin D-CDK4 complex (By similarity).
Cyclin-dependent kinase 4 (CDK4, UniProt P11802), EC 2.7.11.22. Ser/Thr-kinase component of cyclin D-CDK4 (DC) complexes that phosphorylate and inhibit members of the retinoblastoma (RB) protein family including RB1 and regulate the cell-cycle during G(1)/S transition. Phosphorylation of RB1 allows dissociation of the transcription factor E2F from the RB/E2F complexes and the subsequent transcription of E2F target genes which are responsible for the progression through the G(1) phase. Hypophosphorylates RB1 in early G(1) phase. Cyclin D-CDK4 complexes are major integrators of various mitogenenic and antimitogenic signals. Also phosphorylates SMAD3 in a cell-cycle-dependent manner and represses its transcriptional activity. Component of the ternary complex, cyclin D/CDK4/CDKN1B, required for nuclear translocation and activity of the cyclin D-CDK4 complex.